Organisms with evidence: Escherichia coli str. K-12 substr. MG1655, Escherichia coli ATCC 25922, Rhodospirillum rubrum
Source: MetaCyc
The source copy stores no step order; order and directions below are inferred from shared metabolites.

Reactions in order:
1. 5'-deoxyadenosine + H2O => 5-deoxy-D-ribose + adenine (EC 3.2.2.9)
   enzyme: 5'-deoxyadenosine nucleosidase [Escherichia coli], encoded by mtn (b0159); located in cytosol
   enzyme: 5'-deoxyadenosine nucleosidase [Escherichia coli ATCC 25922], encoded by mtnN (C3TPS2)
2. ATP + 5-deoxy-D-ribose => ADP + 5-deoxy-α-ribose 1-phosphate + H+ (EC 2.7.1.100)
   enzyme: 5-deoxy-D-ribose kinase [Escherichia coli ATCC 25922], encoded by mtnK (A0A066SUF2)
3. 5-deoxy-α-ribose 1-phosphate <=> 5-deoxy-D-ribulose 1-phosphate (EC 5.3.1.23)
   enzyme: 5-deoxyribose-1-phosphate isomerase [Escherichia coli ATCC 25922], encoded by mtnA (J7QBE0)
   enzyme: 5-deoxyribose-1-phosphate isomerase [Rhodospirillum rubrum], encoded by mtnA (Rru_A0360)
4. 5-deoxy-D-ribulose 1-phosphate <=> glycerone phosphate + acetaldehyde (EC 4.1.2.62)
   enzyme: 5-deoxyribulose-1-phosphate aldolase [Escherichia coli ATCC 25922], encoded by ald2 (J7RCN0)
   enzyme: 5-deoxyribulose-1-phosphate aldolase [Rhodospirillum rubrum], encoded by ald2 (Rru_A0359)

Genes (5): mtn, mtnN, mtnK, mtnA, ald2

This is the pathway 5'-deoxyadenosine degradation II

Identifier: PWY-8131
Synonyms: 5'-deoxyadenosine degradation II,5'-deoxyadenosine salvage II
Pathway class: 5'-Deoxyadenosine Degradation
Expected taxonomic range: Bacteria
Key reactions: 5-deoxyribose-1-phosphate isomerase; 5'-deoxyadenosine nucleosidase
